SEC24C: pathway-derived functional interactions
Reactome functional interaction network. Organism: Homo sapiens.

SEC24C acts on and is acted on by [catalysis, same complex, shared input] SAR1B, SEC13, SEC23A, SEC24A, SEC24B, SEC24D, SEC31A.
SEC24C acts on and is inhibited (-) by [catalysis, inhibition, same complex, shared input] B2M, HLA-A, HLA-B, HLA-C, HLA-E, HLA-F, HLA-G, HLA-H.
SEC24C is acted on by [catalysis] ANKRD28, CSNK1D, PPP6C, PPP6R1, PPP6R3.
SEC24C is acted on by [expression control] GABPA.
SEC24C is functionally linked, without direction, to [same complex, same reaction] TRAPPC2B.
SEC24C is functionally linked, without direction, to [same complex, shared input] AREG, CD59, CD74, CNIH1, CNIH2, CNIH3, COL7A1, CTSC, CTSZ, F5, F8, FOLR1, GOLGA2, GORASP1, GOSR2, GRIA1, HLA-DPA1, HLA-DPB1, HLA-DQA1, HLA-DQA2, HLA-DQB1, HLA-DQB2, HLA-DRA, HLA-DRB1, HLA-DRB3, HLA-DRB4, HLA-DRB5, LMAN1, MCFD2, MIA2, MIA3, PREB, RAB1A, SCAP, SEC16A, SEC16B, SEC22B, SEC23IP, SERPINA1, SREBF1, SREBF2, STX5, TFG, TGFA, TMED10, TMED2, TRAPPC1, TRAPPC10, TRAPPC2L, TRAPPC3, TRAPPC4, TRAPPC5, TRAPPC6A, TRAPPC6B, TRAPPC9, USO1.
SEC24C is functionally linked, without direction, to [shared input] BET1, SCFD1.
SEC24C is inhibited by (-) [inhibition] ATG14, BECN1, PIK3C3, PIK3R4.